Organism: Homo sapiens

Regulation collected from pathway and interaction resources:
INSR (Insulin receptor) activates [this gene product] [HPRD, PhosphoPoint, SignaLink3; PMID 12730241, 23331499]
RET (Proto-oncogene tyrosine-protein kinase receptor Ret) activates [this gene product] [HPRD, PhosphoPoint, SIGNOR, SignaLink3, Wang; PMID 11470823, 23331499]
EGFR (Epidermal growth factor receptor) acts on [this gene product] [DOMINO, PhosphoPoint, SPIKE; PMID 16273093]
ERBB2 (Receptor tyrosine-protein kinase erbB-2) acts on [this gene product] [DOMINO, PhosphoPoint, SPIKE; PMID 16273093]
FYN (Tyrosine-protein kinase Fyn) acts on [this gene product] [HPRD, PhosphoPoint; PMID 12730241]
IGF1R (Insulin-like growth factor 1 receptor) acts on [this gene product] [HPRD, PhosphoPoint; PMID 12730241]
SRC (Proto-oncogene tyrosine-protein kinase Src) acts on [this gene product] [HPRD, PhosphoPoint; PMID 12730241]
TEK (Angiopoietin-1 receptor) acts on [this gene product] [HPRD, PhosphoPoint, Wang; PMID 11470823]

Intercellular roles and location: intracellular
SignaLink pathways: Receptor tyrosine kinase

Target: DOK4
Identifier: Q8TEW6
Protein name: Docking protein 4